bisdemethoxycurcumin
Mus musculus, Comparative Toxicogenomics Database, MeSH C034786

Bisdemethoxycurcumin results in increased phosphorylation of protein:
- Akt1, Mapk1, Mapk3 (PMID 17535857)

Bisdemethoxycurcumin results in increased expression of mRNA:
- Gclm, Hmox1, Nqo1 (PMID 17535857)

Bisdemethoxycurcumin results in increased expression of protein:
- Hmox1 (PMID 17535857)

Bisdemethoxycurcumin affects the localization of protein:
- Nfe2l2 (PMID 17535857)

Interactions in context:
- AKT1 protein affects the reaction [bisdemethoxycurcumin results in increased expression of HMOX1 mRNA] (PMID 17535857)
- [demethoxycurcumin co-treated with bisdemethoxycurcumin] results in increased expression of HMOX1 mRNA (PMID 17535857)
- KEAP1 protein inhibits the reaction [bisdemethoxycurcumin results in increased expression of HMOX1 mRNA] (PMID 17535857)
- NFE2L2 protein affects the reaction [bisdemethoxycurcumin results in increased expression of HMOX1 mRNA] (PMID 17535857)
- PRKCD protein affects the reaction [bisdemethoxycurcumin results in increased expression of HMOX1 mRNA] (PMID 17535857)
- rottlerin inhibits the reaction [bisdemethoxycurcumin results in increased expression of HMOX1 mRNA] (PMID 17535857)
- rottlerin inhibits the reaction [bisdemethoxycurcumin results in increased expression of HMOX1 protein] (PMID 17535857)
- Wortmannin inhibits the reaction [bisdemethoxycurcumin results in increased expression of HMOX1 mRNA] (PMID 17535857)
- Wortmannin inhibits the reaction [bisdemethoxycurcumin results in increased expression of HMOX1 protein] (PMID 17535857)
- bisdemethoxycurcumin inhibits the reaction [Lipopolysaccharides results in increased secretion of IL1B protein] (PMID 38056805)
- bisdemethoxycurcumin inhibits the reaction [Lipopolysaccharides results in increased secretion of IL6 protein] (PMID 38056805)
- [demethoxycurcumin co-treated with bisdemethoxycurcumin] affects the localization of NFE2L2 protein (PMID 17535857)
- bisdemethoxycurcumin inhibits the reaction [Lipopolysaccharides results in increased phosphorylation of NFKB1 protein] (PMID 38056805)
- bisdemethoxycurcumin inhibits the reaction [Lipopolysaccharides results in decreased expression of NFKBIA protein] (PMID 38056805)
- bisdemethoxycurcumin inhibits the reaction [Lipopolysaccharides results in increased phosphorylation of and results in increased degradation of NFKBIA protein] (PMID 18449507)
- bisdemethoxycurcumin inhibits the reaction [Lipopolysaccharides results in increased expression of NOS2 mRNA] (PMID 18449507, 19188055)
- bisdemethoxycurcumin inhibits the reaction [Lipopolysaccharides results in increased expression of NOS2 protein] (PMID 18449507, 18481332, 19188055)
- bisdemethoxycurcumin inhibits the reaction [Lipopolysaccharides results in increased expression of PTGS2 mRNA] (PMID 18449507)
- bisdemethoxycurcumin inhibits the reaction [Lipopolysaccharides results in increased expression of PTGS2 protein] (PMID 18449507, 38056805)
- bisdemethoxycurcumin inhibits the reaction [Lipopolysaccharides results in increased secretion of TNF protein] (PMID 38056805)

Effects on cell and tissue processes:
- bisdemethoxycurcumin inhibits the reaction [Lipopolysaccharides results in increased wound healing, spreading of cells], in RAW 264.7 Cells (PMID 38056805)
